Candidate Homo sapiens genes, from OCR of the figure and alias matching: RHOA, SMURF2, SMURF1

Caption: Upon BMP ligand binding, specific type I and type II receptors form a heterotetrameric complex. The type II receptor phosphorylates the type I receptor, which, in turn, phosphorylates Smad1, Smad5, and Smad8 (canonical BMP signalling). Phosphorylated Smads propagate the signal via complex formation with Smad4 and translocates into the nucleus, where it regulates the expression of BMP-responsive target genes. In addition to Smad activation, activated BMP receptor complexes initiates several intracellular pathways to modulate BMP-dependent cellular responses like PI3-kinase, ERK, RhoA, and MAPK/JNK. Canonical BMP signalling is intracellularly inhibited by inhibitory Smads (Smad6, Smad7) and E3 ubiquitin ligases like Smurf1 and Smurf2. Created with BioRender.com. The figure was exported under a paid subscription.
Paper: SMAD6-deficiency in human genetic disorders. Ilse Luyckx, et al. NPJ Genom Med. 2022;7:68. PMC9681871, F2
Pathway figure: SMAD-(in)dependent bone morphogenetic protein (BMP) signalling pathway (oversimplification)
